PPP1R15A: innate immunity interactions
Curated in InnateDB. Organism: Homo sapiens.

CTBP2 interacts with PPP1R15A (physical association). coimmunoprecipitation, epithelial cell, embryonic kidney cell line, PMID 21988832; affinity chromatography technology, PMID 21988832
Complex of 3 interactors (physical association). coimmunoprecipitation, epithelial cell, cervical cancer cell line, PMID 18362886
Complex of 4 interactors (physical association). coimmunoprecipitation, epithelial cell, cervical cancer cell line, PMID 18362886
DDIT3 interacts with PPP1R15A (physical association; PPP1R15A dna). chromatin immunoprecipitation assay, astrocyte, glioma cell line, PMID 20038797
JUN interacts with PPP1R15A (physical association; PPP1R15A dna). chromatin immunoprecipitation assay, epithelial cell, neuroblastoma cell line, PMID 25204313
PPP1R15A interacts with CUEDC2 (physical association). coimmunoprecipitation, epithelial cell, cervical cancer cell line, PMID 18362886; two hybrid, PMID 18362886; affinity chromatography technology, PMID 18362886
PPP1R15A interacts with POLR2F (transcriptional regulation; PPP1R15A dna). chromatin immunoprecipitation assay, lymphocyte, Burkitt lymphoma cell line, PMID 23994473
PPP1R15A interacts with TSC1 (physical association). anti tag coimmunoprecipitation, kidney cell line, PMID 17273797
RAD21 interacts with PPP1R15A (physical association). two hybrid, PMID 22145905; affinity chromatography technology, PMID 22145905